chi-miR-130b-3p
Capra hircus, miRTarBase

Content: experimentally tested microRNA to target interactions; genes are those of the organism named

Repressed targets with strong evidence (1):
- PPARG (peroxisome proliferator activated receptor gamma): Luciferase reporter assay, Western blotting, qRT-PCR (site UCUUCCUUCUCCAGUUGCACUA); PMID 35409000
